ethylmalonyl-CoA pathway (MetaCyc pathway; reactions matched in BKMS-react)

- malyl-CoA lyase (EC 4.1.3.24): (S)-malyl-CoA = acetyl-CoA + glyoxylate
   note: natural substrates
   ids: KEGG R00473; MetaCyc MALYL-COA-LYASE-RXN; SABIO-RK 905; BRENDA BR3371,BS444081
- enoyl-CoA hydratase 2 (EC 4.2.1.119) [Homo sapiens HSD17B4; Mus musculus Hsd17b4; Saccharomyces cerevisiae S288C FOX2; Arabidopsis thaliana ECH2]; crotonobetainyl-CoA hydratase (EC 4.2.1.149) [Escherichia coli K-12 caiD]; short-chain-enoyl-CoA hydratase (EC 4.2.1.150); enoyl-CoA hydratase (EC 4.2.1.17) [Homo sapiens HADHA, ECHS1, EHHADH; Mus musculus Hadha, Echs1, Ehhadh; Escherichia coli K-12 fadB, fadJ, paaF; Arabidopsis thaliana AIM1, ECHIA, At4g16800, MFP2; Bacillus subtilis subsp. subtilis str. 168 fadB]; 3-hydroxybutyryl-CoA dehydratase (EC 4.2.1.55); 3-hydroxyacyl-[acyl-carrier-protein] dehydratase (EC 4.2.1.59) [Homo sapiens FASN, HTD2; Mus musculus Fasn; Saccharomyces cerevisiae S288C FAS1; Escherichia coli K-12 fabA, fabZ; Arabidopsis thaliana MTHD; Bacillus subtilis subsp. subtilis str. 168 fabZ]: (3R)-3-hydroxybutanoyl-CoA = crotonoyl-CoA + H2O
   note: natural substrates
   ids: KEGG R03027,R05595; MetaCyc 3-HYDROXBUTYRYL-COA-DEHYDRATASE-RXN; SABIO-RK 2877,5195; BRENDA BR433,BS18665
- crotonyl-CoA carboxylase/reductase (EC 1.3.1.85): (2S)-ethylmalonyl-CoA + NADP+ = (E)-but-2-enoyl-CoA + CO2 + NADPH + H+
   note: crotonyl-CoA carboxylase/reductase; natural substrates
   ids: KEGG R09291; MetaCyc RXN-8957; BRENDA BR49400
- methylmalonyl-CoA epimerase (EC 5.1.99.1) [Homo sapiens MCEE; Mus musculus Mcee]: (2S)-ethylmalonyl-CoA = (2R)-ethylmalonyl-CoA
   note: natural substrates
   ids: MetaCyc RXN-16391; BRENDA BS399158
- malyl-CoA lyase (EC 4.1.3.24): (2R,3S)-2-methylmalyl-CoA = propanoyl-CoA + glyoxylate
   note: natural substrates
   ids: KEGG R00934; MetaCyc RXN-8961; SABIO-RK 1252; BRENDA BR50832
- 2-methylfumaryl-CoA hydratase (EC 4.2.1.148); 3-methylfumaryl-CoA hydratase (EC 4.2.1.153): (2R,3S)-2-methylmalyl-CoA = 2-methylfumaryl-CoA + H2O
   note: natural substrates
   ids: KEGG R05076; MetaCyc RXN-8960; BRENDA BR51001
- succinate-CoA ligase (ADP-forming) (EC 6.2.1.5) [Homo sapiens SUCLG1, SUCLA2; Mus musculus Suclg1, Sucla2; Saccharomyces cerevisiae S288C LSC1, LSC2; Escherichia coli K-12 sucC, sucD; Arabidopsis thaliana At5g08300, At5g23250, At2g20420; Bacillus subtilis subsp. subtilis str. 168 sucC, sucD]; malate-CoA ligase (EC 6.2.1.9) [Homo sapiens SUCLG1, SUCLA2; Mus musculus Suclg1, Sucla2]: ATP + malate + CoA = ADP + phosphate + malyl-CoA
   note: reversible; natural substrates
   ids: KEGG R01256; MetaCyc MALATE--COA-LIGASE-RXN; BRENDA BR92,BS428301
- (2S)-methylsuccinyl-CoA dehydrogenase (EC 1.3.8.12): (2S)-methylsuccinyl-CoA + oxidized electron-transfer flavoprotein + H+ = 2-methylfumaryl-CoA + reduced electron-transfer flavoprotein
   note: natural substrates, generic, protein
   ids: MetaCyc RXN-8959
- acetyl-CoA C-myristoyltransferase (EC 2.3.1.155) [Homo sapiens SCP2, ACAA1; Mus musculus Scp2, Acaa1a, Acaa1b]; acetyl-CoA C-acyltransferase (EC 2.3.1.16) [Homo sapiens HADHB, SCP2, ACAA1, ACAA2; Mus musculus Hadhb, Scp2, Acaa1a, Acaa1b, Acaa2; Saccharomyces cerevisiae S288C POT1; Escherichia coli K-12 fadA, fadI; Arabidopsis thaliana KAT1, PED1, KAT5; Bacillus subtilis subsp. subtilis str. 168 fadA]; [acyl-carrier-protein] S-acetyltransferase (EC 2.3.1.38) [Homo sapiens FASN; Mus musculus Fasn; Saccharomyces cerevisiae S288C FAS1]; acetyl-CoA C-acetyltransferase (EC 2.3.1.9) [Homo sapiens ACAT2, ACAA1, ACAT1, ACAA2; Mus musculus Acat2, Acaa1a, Acaa1b, Acat1, Acaa2; Saccharomyces cerevisiae S288C ERG10; Escherichia coli K-12 atoB, yqeF; Arabidopsis thaliana ACCT1, ACCT2; Bacillus subtilis subsp. subtilis str. 168 mmgA]; hydroxymethylglutaryl-CoA reductase (NADPH) (EC 1.1.1.34) [Homo sapiens HMGCR; Mus musculus Hmgcr; Saccharomyces cerevisiae S288C HMG1, HMG2; Arabidopsis thaliana HMG1, HMG2]: 2 acetyl-CoA = CoA + acetoacetyl-CoA
   note: natural substrates
   ids: KEGG R00238; MetaCyc ACETYL-COA-ACETYLTRANSFER-RXN; SABIO-RK 531; BRENDA BR44092
- ethylmalonyl-CoA mutase (EC 5.4.99.63): (2R)-ethylmalonyl-CoA = (2S)-methylsuccinyl-CoA
   note: (2R)-ethylmalonyl-CoA mutase; natural substrates
   ids: KEGG R09292; MetaCyc RXN-8958; BRENDA BR49022
- 3-oxoacyl-[acyl-carrier-protein] reductase (EC 1.1.1.100) [Homo sapiens CBR4, FASN; Mus musculus Cbr4, Fasn; Saccharomyces cerevisiae S288C OAR1, FAS2; Escherichia coli K-12 fabG; Arabidopsis thaliana At1g24360; Bacillus subtilis subsp. subtilis str. 168 fabG]; 3-hydroxybutyryl-CoA dehydrogenase (EC 1.1.1.157) [Bacillus subtilis subsp. subtilis str. 168 mmgB]; acetoacetyl-CoA reductase (EC 1.1.1.36): acetoacetyl-CoA + NADPH + H+ = (3R)-3-hydroxybutyryl-CoA + NADP+
   note: natural substrates
   ids: KEGG R01977,R05576; MetaCyc RXN-5901; SABIO-RK 5178; BRENDA BS188074,BS383049
Gene names in square brackets are Swiss-Prot proteins with that EC number.